SLC35F6 (chromosome 2 open reading frame 18)
Signalling relations curated in SPIKE. Organism: Homo sapiens.

Interacts with: TBPL1 (Y2H) [PMID 16169070]; ACP5 (Y2H) [PMID 16169070]; SERPINH1 (Y2H) [PMID 16169070]; ALDH2 (Y2H) [PMID 16169070]; SEC11A (Y2H) [PMID 16169070]; ACP6 (Y2H) [PMID 16169070]; MS4A7 (Y2H) [PMID 16169070]; OAT (Y2H) [PMID 16169070]; KIAA0232 (Y2H) [PMID 16169070]; COXFA4L2 (Y2H) [PMID 16169070]; SEPHS1 (Y2H) [PMID 16169070]